(R)-pantothenate biosynthesis in Christiangramia forsetii (strain DSM 17595 / CGMCC 1.15422 / KT0803) (Gramella forsetii)

Class: Cofactor biosynthesis

Sub-pathway: (R)-pantoate from 3-methyl-2-oxobutanoate
Step 1 of 2: 3-methyl-2-oxobutanoate hydroxymethyltransferase, gene panB (GFO_2090), UniProt A0M360, EC 2.1.2.11
  (6R)-5,10-methylene-5,6,7,8-tetrahydrofolate + 3-methyl-2-oxobutanoate + H2O = 2-dehydropantoate + (6S)-5,6,7,8-tetrahydrofolate [RHEA:11824]
  Cofactors: Mg(2+)
  Location: Cytoplasm
  Evidence for the pathway: by sequence model

Sub-pathway: beta-alanine from L-aspartate
Step 1 of 1: Aspartate 1-decarboxylase, gene panD (GFO_3543), UniProt A0M786, EC 4.1.1.11
  L-aspartate + H(+) = beta-alanine + CO2 [RHEA:19497]
  Cofactors: pyruvate
  Location: Cytoplasm
  Function: Catalyzes the pyruvoyl-dependent decarboxylation of aspartate to produce beta-alanine.
  Evidence for the pathway: by sequence model

Sub-pathway: (R)-pantothenate from (R)-pantoate and beta-alanine
Step 1 of 1: Pantothenate synthetase, gene panC (GFO_3544), UniProt A0M787, EC 6.3.2.1
  (R)-pantoate + beta-alanine + ATP = (R)-pantothenate + AMP + diphosphate + H(+) [RHEA:10912]
  Location: Cytoplasm
  Function: Catalyzes the condensation of pantoate with beta-alanine in an ATP-dependent reaction via a pantoyl-adenylate intermediate.
  Evidence for the pathway: by sequence model
